ACVR1B+BMPR2
Organism: Homo sapiens
Identifier: complex of P36896_Q13873

Regulation collected from pathway and interaction resources:
GDF9 (Growth/differentiation factor 9) acts on ACVR1B+BMPR2 [CellChatDB, Cellinker; PMID 12135884]

Intercellular roles and location: cell surface, extracellular, plasma membrane, plasma membrane transmembrane, receptor, transmembrane